Caption: Metabolic response of E. coli pBIC-1a to imipenem exposure. Activation of the electron transport chain pathway dependent on the tricarboxylic acid (TCA) cycle was observed, and is thought to generate ROS according to the model proposed by Kohanski et al. and Dwyer et al. (Kohanski et al., ; Dwyer et al., ). We observed an up-regulation of most of the TCA cycle enzymes, of many genes involved in Iron–Sulfur cluster biogenesis and assembly, and of several metal ions permeases that are assumed to fuel the Fenton reaction. Detoxification process occured to limit protein damages and ROS accumulation with up-regulation of superoxide dismutase sodA. Several genes involved in bacterial cell wall homeostasis were disturbed. Activation of the plasmidic murein endopeptidase mepM might modify bacterial peptidoglycan and reflect an early activation of bacterial lysis. Transcriptional regulators are written in bold. ↑ means up-regulated and ↓ means down-regulated. LPS, lipopolysaccharide; OM, outer membrane; IM, inner membrane. Reactions of the TCA cycle: 1. Pyruvate dehydrogenase, 2. Citrate synthase, 3. Aconitase, 4. Isocitrate dehydrogenase, 5. α-ketoglutarate dehydrogenase, 6. SuccinylCoA thiokinase, 7.Succinate dehydrogenase, 8. Fumarate reductase 9. Fumarase, 10. Malate dehydrogenase.
Paper: Transcriptional Landscape of a blaKPC-2 Plasmid and Response to Imipenem Exposure in Escherichia coli TOP10. Agnès B. Jousset, et al. Front Microbiol. 2018;9:2929. PMC6286996, F5
Pathway figure: Metabolic response of E
